L-proline biosynthesis in Streptococcus pneumoniae (strain P1031)

Class: Amino-acid biosynthesis

Sub-pathway: L-glutamate 5-semialdehyde from L-glutamate
Step 1 of 2: Glutamate 5-kinase, gene proB (SPP_0938), UniProt C1CK17, EC 2.7.2.11
  L-glutamate + ATP = L-glutamyl 5-phosphate + ADP [RHEA:14877]
  Location: Cytoplasm
  Evidence for the pathway: by sequence model
Step 2 of 2: Gamma-glutamyl phosphate reductase, gene proA (SPP_0939), UniProt C1CK18, EC 1.2.1.41
  L-glutamate 5-semialdehyde + phosphate + NADP(+) = L-glutamyl 5-phosphate + NADPH + H(+) [RHEA:19541]
  Location: Cytoplasm
  Function: Catalyzes the NADPH-dependent reduction of L-glutamate 5-phosphate into L-glutamate 5-semialdehyde and phosphate. The product spontaneously undergoes cyclization to form 1-pyrroline-5-carboxylate.
  Evidence for the pathway: by sequence model
